Curated chemical-gene interactions, Comparative Toxicogenomics Database
Organism: Rattus norvegicus

Interactions in context:
- UGT2B15 protein results in increased abundance of the compound (PMID 7574722)

Compound: 8-hydroxyquinoline glucuronide (MeSH C056147)
